ABTB1 substrate-adaptor activity in EEF1A1 degradation (Human)
Organism: Homo sapiens
Type: Gene Ontology causal activity model

Steps, upstream to downstream:
1. ubiquitin ligase complex scaffold activity, enabled by CUL3 [PMID 15601839]
   input: ABTB1 [PMID 22808041]
   occurs in: cytoplasm [PMID 28395323]
   part of: proteasome-mediated ubiquitin-dependent protein catabolic process [PMID 15601839]
   directly positively regulates (+) step 2 (ABTB1 ubiquitin-like ligase-substrate adaptor activity) [PMID 15601839]
2. ubiquitin-like ligase-substrate adaptor activity, enabled by ABTB1 [PMID 18429817]
   input: EEF1A1 [PMID 18459963]
   occurs in: cytoplasm [PMID 11494141]
   part of: proteasome-mediated ubiquitin-dependent protein catabolic process [PMID 18429817]
   indirectly negatively regulates (-) step 3 (EEF1A1 translation elongation factor activity) [PMID 18429817]
3. translation elongation factor activity, enabled by EEF1A1 [PMID 26593721]
   occurs in: cytoplasm [PMID 12426392]
   part of: translational elongation [PMID 26593721]

Gene products: ABTB1, CUL3, EEF1A1